Organism: Listeria monocytogenes serovar 1/2a (strain ATCC BAA-679 / EGD-e)

Member: Phosphatidylglycerol--prolipoprotein diacylglyceryl transferase, gene lgt (lmo2482), UniProt Q8Y4G2, EC 2.5.1.145
  L-cysteinyl-[prolipoprotein] + a 1,2-diacyl-sn-glycero-3-phospho-(1'-sn-glycerol) = an S-1,2-diacyl-sn-glyceryl-L-cysteinyl-[prolipoprotein] + sn-glycerol 1-phosphate + H(+) [RHEA:56712]
  Location: Cell membrane; Multi-pass membrane protein
  Function: Catalyzes the transfer of the diacylglyceryl group from phosphatidylglycerol to the sulfhydryl group of the N-terminal cysteine of a prolipoprotein, the first step in the formation of mature lipoproteins.
  Evidence for the pathway: by sequence model

Pathway: lipoprotein biosynthesis (diacylglyceryl transfer) (protein modification) in Listeria monocytogenes serovar 1/2a (strain ATCC BAA-679 / EGD-e).
